histamine N-methyltransferase
KEGG ortholog K00546
Symbol: HNMT
EC: 2.1.1.8

Reactions catalysed:
- S-Adenosyl-L-methionine + Histamine <=> S-Adenosyl-L-homocysteine + N-Methylhistamine (R02155)

Pathways:
- Histidine metabolism (map00340)
- Metabolic pathways (map01100)

Diseases:
- Autosomal recessive intellectual developmental disorder (H00768)

Functional classification:
- KEGG Orthology (KO) > Brite Hierarchies > Protein families: signaling and cellular processes > Exosome
- Enzymes > 2. Transferases > 2.1  Transferring one-carbon groups > 2.1.1  Methyltransferases > 2.1.1.8  histamine N-methyltransferase
- Exosome > Exosomal proteins > Exosomal proteins of other body fluids (saliva and urine)

Genes in model organisms:
- Homo sapiens (human): HNMT
- Mus musculus (house mouse): Hnmt
- Rattus norvegicus (rat): Hnmt
- Danio rerio (zebrafish): hnmt

Cross-references:
- GO: 0046539

References:
- Yamauchi K et al. Structure and function of human histamine N-methyltransferase: critical enzyme in histamine metabolism in airway. Am J Physiol 267:L342-9 (1994) PMID:7943261
